Reaction: H2O + Guanine <-> NH3 + Xanthine (SABIO-RK)
Pathways: Metabolic pathways; Nitrogen metabolism; Purine metabolism
KEGG Reaction: R01676
MetaNetX Reaction: MNXR145141
Rhea Reaction: 14668
MetaCyc Reaction: GUANINE-DEAMINASE-RXN

Homo sapiens: guanine deaminase (EC 3.5.4.3), GDA (Q9Y2T3). Source: Cloning and characterization of human guanine deaminase. Purification and partial amino acid sequence of the mouse protein (PMID 10075721).
  H2O + Guanine => NH3 + Xanthine; tissue brain; recombinant; pH 7, 37 °C; kcat/Km(Guanine) 1.18e+04 M^-1 s^-1, kcat 17.4 s^-1, Km(Guanine) 9.5e-06 ± 1.7e-06 M
Mus musculus: guanine deaminase (EC 3.5.4.3).
  Guanine + H2O => NH3 + Xanthine; pH 7, 37 °C; Km(Guanine) 2.27e-05 ± 2.9e-06 M
Saccharomyces cerevisiae: guanine deaminase (EC 3.5.4.3).
  H2O + Guanine => Xanthine + NH3; recombinant; pH 7.4; concentration(Guanine) 0 to 0.0005 M, Km(Guanine) 6.15e-05 ± 4.9e-06 M